Curated chemical-gene interactions, Comparative Toxicogenomics Database
Organism: Meriones unguiculatus

Effects on cell and tissue processes:
- the compound inhibits the reaction [senktide results in increased positive regulation of locomotion involved in locomotory behavior], in Brain (PMID 18930726)

Compound: Haloperidol (MeSH D006220)
